DTTP biosynthesis in Shewanella sp. (strain W3-18-1)

Class: Pyrimidine metabolism

Member: Thymidylate synthase, gene thyA (Sputw3181_3018), UniProt A1RME0, EC 2.1.1.45
  dUMP + (6R)-5,10-methylene-5,6,7,8-tetrahydrofolate = 7,8-dihydrofolate + dTMP [RHEA:12104]
  Location: Cytoplasm
  Function: Catalyzes the reductive methylation of 2'-deoxyuridine-5'-monophosphate (dUMP) to 2'-deoxythymidine-5'-monophosphate (dTMP) while utilizing 5,10-methylenetetrahydrofolate (mTHF) as the methyl donor and reductant in the reaction, yielding dihydrofolate (DHF) as a by-product. This enzymatic reaction provides an intracellular de novo source of dTMP, an essential precursor for DNA biosynthesis.
  Evidence for the pathway: by sequence model
